Organism: Bartonella henselae str. Houston-1
EC: 2.3.1.129
Specific function: Involved in the biosynthesis of lipid A, a phosphorylated glycolipid that anchors the lipopolysaccharide to the outer membrane of the cell.
Domains: Hexapep; (PF00132), Acetyltransf_11 (PF13720)

Associated metabolites
Lipopolysaccharide

Pathways
Cationic antimicrobial peptide (CAMP) resistance (map01503); lipid IV(A) biosynthesis; Lipopolysaccharide biosynthesis (map00540)

Gene Ontology
Biological process: lipid A biosynthetic process
Cellular component: cytoplasm
Molecular function: acyl-[acyl-carrier-protein]-UDP-N-acetylglucosamine O-acyltransferase activity

References
PMID 15210978

Protein: Acyl-[acyl-carrier-protein]--UDP-N-acetylglucosamine O-acyltransferase (gene LPXA, UniProt Q8VQ21, HMDBP13830); also called UDP-N-acetylglucosamine acyltransferase